Scheme illustrating the dynamic reciprocity between MMP9 and the Raf–MEK–ERK pathway, which determines whether cells would continue to proliferate or undergo acinar morphogenesis
Raf-induced MMP9 disrupts tissue architecture of human breast cells in three-dimensional culture and is necessary for tumor growth in vivo. Alain Beliveau, et al. Genes Dev. 2010 Dec 15;24(24):2800-2811. PMC3003198, F8

Scheme illustrating the dynamic reciprocity between MMP9 and the Raf–MEK–ERK pathway, which determines whether cells would continue to proliferate or undergo acinar morphogenesis. Culture of HMECs on 3D lrECM allows formation of polarized acini and reduction in proliferation. Increased Raf–MEK–ERK pathway induces MMP9 expression, which in turn prevents the formation of basal polarity by promoting the remodeling of the BM through the proteolysis of LM1. Inhibition of MMP9 activity with chemical inhibitors (GM6001 or Marimastat) or shutting down MMP9 expression directly with shRNA allows acinar polarization. Down-modulation of the MAPK pathway directly with shRNA to MEK1/2 or indirectly by inhibition of EGFR (AG1478) or PI3K (LY294002) allows the cells to integrate the proper signaling pathways and promotes acinar polarization. The result of proper modulation of the MAPK signaling pathway during acinar formation is to reduce the levels of MMP9, thereby protecting the integrity of ECM proteins, feeding back the appropriate signals to maintain tissue homeostasis. (RTKs) Receptor tyrosine kinases; (mRTKLs) membrane-bound RTK ligands; (sRTKLs) soluble RTKLs.

Possible Mus musculus genes, matched automatically to the figure's text: Mmp9, Pten, ras
